methylarsonite
Homo sapiens, Comparative Toxicogenomics Database, MeSH C501996

Interactions in context:
- AS3MT protein results in increased chemical synthesis of methylarsonite (PMID 22955273)
- Cysteine promotes the reaction [AS3MT protein results in increased chemical synthesis of methylarsonite] (PMID 22955273)
- Glutathione promotes the reaction [AS3MT protein results in increased chemical synthesis of methylarsonite] (PMID 22955273)
- tris(2-carboxyethyl)phosphine promotes the reaction [AS3MT protein results in increased chemical synthesis of methylarsonite] (PMID 22955273)
